BAG3 (BCL2-associated athanogene 3)
Signalling relations curated in SPIKE. Organism: Homo sapiens.

Member of: BAG (family)
Interacts with: HSPA1A (IP) [PMID 16713569]; HSPA8 (IP) [PMID 16189514]; DVL2 (IP) [PMID 16713569]; ENTREP1 (IP) [PMID 16189514]; WNK1 (Y2H) [PMID 20936779]; DAZAP2 (IP) [PMID 16189514, 16713569]; HSPB8 (IP) [PMID 16189514]